MNXR105944: Amino Acid-Polyamine-Organocation (APC)

Reaction: L-asparagine [side 1] + L-ornithine [side 2] = L-asparagine [side 2] + L-ornithine [side 1]
Mass and charge balanced. Transport between compartments.
EC numbers: 2.A.3.8.15

The same reaction in each source database:
- BiGG r2035 (Amino Acid-Polyamine-Organocation (APC)): Ornithine [cytosol] + L-Asparagine [extracellular] = L-Asparagine [cytosol] + Ornithine [extracellular]
- VMH r2035: L-asparagine [cytosol] + Ornithine [extracellular] => Ornithine [cytosol] + L-asparagine [extracellular]
